EC 3.2.1.206: oleuropein beta-glucosidase

Class: Hydrolases (EC 3.-.-.-) > Glycosylases (EC 3.2.-.-) > Glycosidases, i.e. enzymes hydrolyzing O- and S-glycosyl compounds (EC 3.2.1.-)
Reaction catalysed:
- oleuropein + H2O = oleuropein aglycone + D-glucose
Rhea reactions: oleuropein + H2O = oleuropein aglycone + D-glucose (RHEA:55740)
Comments:
- Oleuropein is a glycosylated secoiridoid exclusively biosynthesized by members of the Oleaceae plant family where it is part of a defense system againt herbivores.
- The enzyme also hydrolyzes ligstroside and demethyloleuropein.

Swiss-Prot proteins (1 in 1 organisms):
- Olea europaea (Common olive): GLU (Q8GVD0)
